doxorubicin
Type: chemical
Organism: Homo sapiens
Identifier: CHEBI:28748

Targets:
1. doxorubicin (chemical) down-regulates the activity of ABCC1 by chemical inhibition. PMID 9647783
2. doxorubicin (chemical) down-regulates the activity of TOP2A by chemical inhibition. PMID 19377506